Sishen Pill Maintained Colonic Mucosal Barrier Integrity to Treat Ulcerative Colitis via Rho/ROCK Signaling Pathway
Sishen Pill Maintained Colonic Mucosal Barrier Integrity to Treat Ulcerative Colitis via Rho/ROCK Signaling Pathway. Xiao-Yun Zhang, et al. Evid Based Complement Alternat Med. 2021;2021:5536679. PMC8677397, F5

Schematic mechanism of SSP treated mice colitis via PI3K/Akt signaling pathway.

Automatic matches of the figure's words to Homo sapiens gene names (unchecked): PTEN, CDH5, NOTCH1, RHO, WAS, IL1B
Automatic matches of the figure's words to Mus musculus gene names (unchecked): Pten, Cdh5, Notch1, Rho, Was
